Regulated entity: WNT3
Type: protein
Organism: Homo sapiens
Identifier: P56703
Protein name: Proto-oncogene Wnt-3

Curated causal relations that act on it:
1. SOSTDC1 (Sclerostin domain-containing protein 1) down-regulates the activity of WNT3 (indirect).
  Evidence (PMID 22829579; Mus musculus): Our laboratory identified an almost twofold upregulation of sclerostin domain-containing 1 (Sostdc1; also referred to as WISE, USAG-1, ectodin), a dual Bmp/Wnt inhibitor, in postnatal day (P)1 pancreata from transgenic mice misexpressing hepatocyte nuclear factor (Hnf)6 in islet endocrine cells.